L-lysine biosynthesis via DAP pathway in Alteromonas mediterranea (strain DSM 17117 / CIP 110805 / LMG 28347 / Deep ecotype)

Class: Amino-acid biosynthesis

Sub-pathway: LL-2,6-diaminopimelate from (S)-tetrahydrodipicolinate (succinylase route)
Step 1 of 3: 2,3,4,5-tetrahydropyridine-2,6-dicarboxylate N-succinyltransferase, gene dapD (MADE_1004950), UniProt B4RVP7, EC 2.3.1.117
  (S)-2,3,4,5-tetrahydrodipicolinate + succinyl-CoA + H2O = (S)-2-succinylamino-6-oxoheptanedioate + CoA [RHEA:17325]
  Location: Cytoplasm
  Evidence for the pathway: by sequence model
Step 3 of 3: Succinyl-diaminopimelate desuccinylase 1, gene dapE1 (MADE_1012720), UniProt B4RZS0, EC 3.5.1.18
  N-succinyl-(2S,6S)-2,6-diaminopimelate + H2O = (2S,6S)-2,6-diaminopimelate + succinate [RHEA:22608]
  Cofactors: Zn(2+), Co(2+)
  Evidence for the pathway: by sequence model
Step 3 of 3: Succinyl-diaminopimelate desuccinylase 2, gene dapE2 (MADE_1007790), UniProt B4RSS7, EC 3.5.1.18
  N-succinyl-(2S,6S)-2,6-diaminopimelate + H2O = (2S,6S)-2,6-diaminopimelate + succinate [RHEA:22608]
  Cofactors: Zn(2+), Co(2+)
  Function: Catalyzes the hydrolysis of N-succinyl-L,L-diaminopimelic acid (SDAP), forming succinate and LL-2,6-diaminopimelate (DAP), an intermediate involved in the bacterial biosynthesis of lysine and meso-diaminopimelic acid, an essential component of bacterial cell walls.
  Evidence for the pathway: by sequence model
